B4GAT1 (Homo sapiens): relations recorded in Comparative Toxicogenomics Database

B4GAT1 is affected by Copper [PMID 20971185]; N(alpha)-methyl-L-tryptophan [PMID 31054353]; S-(1,2-dichlorovinyl)-L-cysteine [PMID 35811015]; acrylamide [PMID 32763439]; all-trans-retinoic acid [PMID 16604517, 33167477]; bisphenol A [PMID 25181051, 29275510, 33376534]; cisplatin [PMID 27392435]; cobalt dichloride [PMID 19320972]; copper(II) sulfate [PMID 19549813]; crocidolite asbestos [PMID 29523930]; cyclosporin A [PMID 20106945, 21632981, 25562108, 27989131]; disodium selenite [PMID 18175754]; ethanol [PMID 31059573]; lipopolysaccharide [PMID 35811015]; paracetamol [PMID 21420995]; perfluorooctanoic acid [PMID 26879310]; phenobarbital [PMID 19159669]; sodium arsenite [PMID 34032870]; sunitinib [PMID 31533062]; valproic acid [PMID 17963808, 23179753, 25979313, 27188386, 29154799].